HOXD4 (homeobox D4)
Signalling relations curated in SPIKE. Organism: Homo sapiens.

Upstream: RARA regulates (effect not stated) HOXD4 by transcription regulation [Balmer 2005, PMID 16081280]
Interacts with: PBX1 [PMID 10523646]